LEP, leptin (Macaca mulatta)
============================

Lipid-related gene in the LIPID MAPS Proteome Database (LMP014297). Gene ID 698728. UniProt Q28504.

Synonyms: OB;
Alternate names: leptin; obesity factor;
Map Location: chromosome:3
KEGG pathways: AMPK signaling pathway; Adipocytokine signaling pathway; Cytokine-cytokine receptor interaction; Jak-STAT signaling pathway; Neuroactive ligand-receptor interaction; Non-alcoholic fatty liver disease (NAFLD)
GO process: adult feeding behavior (ISS); negative regulation of appetite (ISS); signal transduction (IEA)
GO component: extracellular space (ISS)
Domains: Four-helical cytokine, core; Four-helical cytokine-like, core; Leptin